ftr82 (ZFIN:ZDB-GENE-030219-207)
GO-CAM causal activity model. Organism: Danio rerio.

Annotated activities:
- ftr82 acts causally upstream of or within vasculature development [PMID 28098794]